MNXR185256: Oplophorus-luciferin 2-monooxygenase

Reaction: CO2 (MNXM13) + hn (MNXM162292) = coelenterazine (MNXM4070) + O2 (MNXM735438)
Not balanced or not checked.
Compounds:
- CO2 (MNXM13; chebi:16526), CO2, charge 0, SMILES O=C=O
- hn (MNXM162292; keggC:C00205)
- coelenterazine (MNXM4070; chebi:2311), C26H21N3O3, charge 0, SMILES O=C1C(CC2=CC=C(O)C=C2)=NC2=C(CC3=CC=CC=C3)NC(C3=CC=C(O)C=C3)=CN12
- O2 (MNXM735438; chebi:15379), O2, charge 0, SMILES O=O
EC numbers: 1.13.12.13 (Oplophorus-luciferin 2-monooxygenase)

The same reaction in each source database:
- ModelSEED rxn43597: O2 + Oplophorus luciferin = CO2 + hn
